scn1laa (ZFIN:ZDB-GENE-040426-751)
GO-CAM causal activity model. Organism: Danio rerio.

Other statements:
- scn1laa (contributes to voltage-gated sodium channel activity) [mutant phenotype: PMID 15673553]
- scn1laa (part of voltage-gated sodium channel complex) [curator inference: PMID 15673553]